Reaction: (R)-3,5-bisphosphomevalonate carboxy-lyase (isopentenyl-phosphate-forming)
KEGG reaction R10781

## Equation
(R)-Mevalonate 3,5-bisphosphate <=> Isopentenyl phosphate + CO2 + Orthophosphate

## Compounds
* Orthophosphate (C00009, H3PO4)
* CO2 (C00011, CO2)
* Isopentenyl phosphate (C20345, C5H11O4P)
* (R)-Mevalonate 3,5-bisphosphate (C20848, C6H14O10P2)

## Substrate-product pairs
* Isopentenyl phosphate / (R)-Mevalonate 3,5-bisphosphate (RC03276)

## Pathways
* Terpenoid backbone biosynthesis (map00900)
* Metabolic pathways (map01100)
* Biosynthesis of secondary metabolites (map01110)

## Modules
* C5 isoprenoid biosynthesis, mevalonate pathway, archaea (M00849)

## Enzymes
* bisphosphomevalonate decarboxylase (EC 4.1.1.110)

## Orthologs
* bisphosphomevalonate decarboxylase (K22813)

## Cross-references
* RHEA: 56503
